EC 2.7.8.7: holo-[acyl-carrier-protein] synthase (BRENDA) (part 3 of 5)

Owen, J.G.; Copp, J.N.; Ackerley, D.F. Rapid and flexible biochemical assays for evaluating 4-phosphopantetheinyl transferase activity (2011), Biochem. J., 436, 709-717.
Organisms: Bacillus subtilis, Bacillus subtilis ATCC 6633, Pseudomonas aeruginosa, Pseudomonas putida, Pseudomonas putida KT 2240
Substrates and products: CoA-[4'-phosphopantetheine] + apo-[BpsA protein] -> adenosine 3',5'-bisphosphate + holo-[BpsA protein] [Bacillus subtilis, Pseudomonas aeruginosa, Pseudomonas putida, Pseudomonas putida KT 2240, Bacillus subtilis ATCC 6633]
Cofactors: 4'-phosphopantetheine [Bacillus subtilis, Pseudomonas aeruginosa, Pseudomonas putida]
Metals and ions: Mg2+ (required for activity) [Bacillus subtilis, Pseudomonas aeruginosa, Pseudomonas putida]
Inhibitors (-): 6-nitroso-1,2-benzopyrone [Bacillus subtilis, Pseudomonas aeruginosa, Pseudomonas putida]
Ki: 0.00042 mM for 6-nitroso-1,2-benzopyrone (in the presence of 0.0025 mM CoA, in 100 mM Tris-HCl, pH 7.8, at 30°C) [Bacillus subtilis]; 0.00053 mM for 6-nitroso-1,2-benzopyrone (in the presence of 0.01 mM CoA, in 100 mM Tris-HCl, pH 7.8, at 30°C) [Bacillus subtilis]; 0.0024 mM for 6-nitroso-1,2-benzopyrone (in the presence of 0.0025 mM CoA, in 100 mM Tris-HCl, pH 7.8, at 30°C) [Pseudomonas aeruginosa]; 0.003 mM for 6-nitroso-1,2-benzopyrone (in the presence of 0.0025 mM CoA, in 100 mM Tris-HCl, pH 7.8, at 30°C) [Pseudomonas putida]; 0.003 mM for 6-nitroso-1,2-benzopyrone (in the presence of 0.01 mM CoA, in 100 mM Tris-HCl, pH 7.8, at 30°C) [Pseudomonas aeruginosa]; 0.0052 mM for 6-nitroso-1,2-benzopyrone (in the presence of 0.01 mM CoA, in 100 mM Tris-HCl, pH 7.8, at 30°C) [Pseudomonas putida]
IC50: 0.0021 mM for 6-nitroso-1,2-benzopyrone (in the presence of 0.0025 mM CoA, in 100 mM Tris-HCl, pH 7.8, at 30°C) [Bacillus subtilis]; 0.0037 mM for 6-nitroso-1,2-benzopyrone (in the presence of 0.0025 mM CoA, in 100 mM Tris-HCl, pH 7.8, at 30°C) [Pseudomonas putida]; 0.004 mM for 6-nitroso-1,2-benzopyrone (in the presence of 0.0025 mM CoA, in 100 mM Tris-HCl, pH 7.8, at 30°C) [Pseudomonas aeruginosa]; 0.0091 mM for 6-nitroso-1,2-benzopyrone (in the presence of 0.01 mM CoA, in 100 mM Tris-HCl, pH 7.8, at 30°C) [Bacillus subtilis]; 0.0098 mM for 6-nitroso-1,2-benzopyrone (in the presence of 0.01 mM CoA, in 100 mM Tris-HCl, pH 7.8, at 30°C) [Pseudomonas putida]; 0.0108 mM for 6-nitroso-1,2-benzopyrone (in the presence of 0.01 mM CoA, in 100 mM Tris-HCl, pH 7.8, at 30°C) [Pseudomonas aeruginosa]
KM: 0.00062 mM for CoA-[4'-phosphopantetheine] (in 100 mM Tris-HCl, pH 7.8, at 30°C) [Bacillus subtilis]; 0.0033 mM for apo-[BpsA protein] (in 100 mM Tris-HCl, pH 7.8, at 30°C) [Bacillus subtilis]; 0.0038 mM for CoA-[4'-phosphopantetheine] (in 100 mM Tris-HCl, pH 7.8, at 30°C) [Pseudomonas aeruginosa]; 0.0065 mM for apo-[BpsA protein] (in 100 mM Tris-HCl, pH 7.8, at 30°C) [Pseudomonas aeruginosa]; 0.0086 mM for apo-[BpsA protein] (in 100 mM Tris-HCl, pH 7.8, at 30°C) [Pseudomonas putida]; 0.011 mM for CoA-[4'-phosphopantetheine] (in 100 mM Tris-HCl, pH 7.8, at 30°C) [Pseudomonas putida]
kcat: 0.0027 s-1 for CoA-[4'-phosphopantetheine] (in 100 mM Tris-HCl, pH 7.8, at 30°C) [Bacillus subtilis]; 0.035 s-1 for apo-[BpsA protein] (in 100 mM Tris-HCl, pH 7.8, at 30°C) [Bacillus subtilis]; 0.037 s-1 for CoA-[4'-phosphopantetheine] (in 100 mM Tris-HCl, pH 7.8, at 30°C) [Pseudomonas putida]; 0.075 s-1 for CoA-[4'-phosphopantetheine] (in 100 mM Tris-HCl, pH 7.8, at 30°C) [Pseudomonas aeruginosa]; 0.183 s-1 for apo-[BpsA protein] (in 100 mM Tris-HCl, pH 7.8, at 30°C) [Pseudomonas putida]; 0.683 s-1 for apo-[BpsA protein] (in 100 mM Tris-HCl, pH 7.8, at 30°C) [Pseudomonas aeruginosa]
kcat/KM: 3.3 mM-1 s-1 for CoA-[4'-phosphopantetheine] (in 100 mM Tris-HCl, pH 7.8, at 30°C) [Pseudomonas putida]; 3.5 mM-1 s-1 for CoA-[4'-phosphopantetheine] (in 100 mM Tris-HCl, pH 7.8, at 30°C) [Bacillus subtilis]; 20 mM-1 s-1 for CoA-[4'-phosphopantetheine] (in 100 mM Tris-HCl, pH 7.8, at 30°C) [Pseudomonas aeruginosa]; 21.7 mM-1 s-1 for apo-[BpsA protein] (in 100 mM Tris-HCl, pH 7.8, at 30°C) [Pseudomonas putida]; 107 mM-1 s-1 for apo-[BpsA protein] (in 100 mM Tris-HCl, pH 7.8, at 30°C) [Pseudomonas aeruginosa]; 108 mM-1 s-1 for apo-[BpsA protein] (in 100 mM Tris-HCl, pH 7.8, at 30°C) [Bacillus subtilis]
Cloning: expressed in Escherichia coli BL21(DE3) cells [Bacillus subtilis, Pseudomonas aeruginosa, Pseudomonas putida]
Purification: Ni-NTA column chromatography [Bacillus subtilis, Pseudomonas aeruginosa, Pseudomonas putida]
Names used: 4-phosphopantetheinyl transferase [Bacillus subtilis, Pseudomonas aeruginosa, Pseudomonas putida]; PcpS [Pseudomonas aeruginosa]; PP1183 [Pseudomonas putida]; PPTase [Bacillus subtilis, Pseudomonas aeruginosa, Pseudomonas putida]; Sfp [Bacillus subtilis]

Dallaglio, P.; Arthur, C.J.; Williams, C.; Vasilakis, K.; Maple, H.J.; Crosby, J.; Crump, M.P.; Hadfield, A.T. Analysis of Streptomyces coelicolor phosphopantetheinyl transferase, AcpS, reveals the basis for relaxed substrate specificity (2011), Biochemistry, 50, 5704-5717.
Organisms: Streptomyces coelicolor
Substrates and products: acetyl-CoA + apo-[acyl-carrier protein] -> CoA + acetyl-[acyl-carrier protein]; CoA + apo-[acyl-carrier protein] -> adenosine 3',5'-bisphosphate + holo-[acyl-carrier protein]; CoA-[4'-phosphopantetheine] + apo-[acyl-carrier protein] -> adenosine 3',5'-bisphosphate + holo-[acyl-carrier protein]
Cofactors: 4'-phosphopantetheine
Metals and ions: Mg2+ (contains Mg2+)
Function: metabolism (AcpS is a doubly promiscuous enzyme capable of activation of acyl-carrier proteins from both fatty acid and polyketide synthesis and catalyzes the transfer of modified CoA substrates)
Variants: D111A (active site mutant exhibiting 5% of wild type activity); E57A (active site mutant without any activity); H110A (active site mutant exhibiting 28% of wild type activity); R15A (active site mutant exhibiting 15% of wild type activity)
Subunits: trimer (x-ray crystallography)
Crystal structure: complexed with CoA and acetyl-CoA, and mutant enzymes H110A and D111A, vapor diffusion method. Crystals of the AcpS-CoA-Mg2+ complex are obtained at 18°C, from 0.3 M potassium thiocyanate (KSCN), 0.1 M sodium cacodylate (NaCac) (pH 6.5), and 15% (w/v) PEG 4000. The best diffracting crystal of the AcpS-acetyl-CoA complex is obtained in 0.2 M lithium sulfate, 25% (w/v) PEG 2000 MME, and 0.1 M NaCac (pH 6.5), in the presence of 5 mM acetyl-CoA. The D111A mutant crystallizes in 0.2 M KSCN, 0.1 M NaCac (pH 6.5), 8% (w/v) PEG 20000, and 8% (w/v) PEG 550 MME. The H110A mutant crystal is obtained in 0.3 Ms odium acetate, 0.1 M NaCac (pH 6.5), and 25% (w/v) PEG 2000 MME
Cloning: expressed in Escherichia coli BL21(DE3) cells
Purification: Ni2+ affinity column chromatography and Superdex 75 gel filtration
Names used: AcpS; phosphopantetheinyl transferase; PPTase

Owen, J.G.; Robins, K.J.; Parachin, N.S.; Ackerley, D.F. A functional screen for recovery of 4'-phosphopantetheinyl transferase and associated natural product biosynthesis genes from metagenome libraries (2012), Environ. Microbiol., 14, 1198-1209.
Organisms: Escherichia coli
Substrates and products: CoA-[4'-phosphopantetheine] + apo-[BpsA protein] -> adenosine 3',5'-bisphosphate + holo-[BpsA protein]
Cofactors: 4'-phosphopantetheine
Function: metabolism (the enzyme is essential for activation of non-ribosomal peptide synthetase and polyketide synthase enzymes)
Names used: 4'-phosphopantetheinyl transferase; EntD; PPTase

Allen, G.; Bromley, M.; Kaye, S.J.; Keszenman-Pereyra, D.; Zucchi, T.D.; Price, J.; Birch, M.; Oliver, J.D.; Turner, G. Functional analysis of a mitochondrial phosphopantetheinyl transferase (PPTase) gene pptB in Aspergillus fumigatus (2011), Fungal Genet. Biol., 48, 456-464.
Organisms: Aspergillus fumigatus, Aspergillus fumigatus Af293
Substrates and products: CoA-[4'-phosphopantetheine] + apo-[acyl-carrier protein AcpA] -> adenosine 3',5'-bisphosphate + holo-[acyl-carrier protein AcpA] [Aspergillus fumigatus, Aspergillus fumigatus Af293]; isoform PptB is unable to phosphopantetheinylate AarA protein [Aspergillus fumigatus, Aspergillus fumigatus Af293]
Cofactors: 4'-phosphopantetheine [Aspergillus fumigatus]
Function: malfunction (after 18 h incubation at 37°C DELTApptB spores are swollen. Some germinate, but then arrest at this stage) [Aspergillus fumigatus]; physiological function (the enzyme is essential for viability) [Aspergillus fumigatus]
Localisation: mitochondrion [Aspergillus fumigatus]
Subunits: x * 16800, native enzyme, calculated from amino acid sequence [Aspergillus fumigatus]; x * 79600, His-tagged NusA-PptB fusion protein, SDS-PAGE [Aspergillus fumigatus]
Molecular weight: 16800 Da (x * 16800, native enzyme, calculated from amino acid sequence) [Aspergillus fumigatus]; 79600 Da (x * 79600, His-tagged NusA-PptB fusion protein, SDS-PAGE) [Aspergillus fumigatus]
Cloning: expressed in Escherichia coli BL21(DE3) cells [Aspergillus fumigatus]
Purification: Ni-NTA column chromatography and Sephadex G-25 gel filtration [Aspergillus fumigatus]
Names used: phosphopantetheinyl transferase [Aspergillus fumigatus]; PPTase [Aspergillus fumigatus]; PptB (isoform) [Aspergillus fumigatus]

Velazquez-Robledo, R.; Contreras-Cornejo, H.A.; Macias-Rodriguez, L.; Hernandez-Morales, A.; Aguirre, J.; Casas-Flores, S.; Lopez-Bucio, J.; Herrera-Estrella, A. Role of the 4-phosphopantetheinyl transferase of Trichoderma virens in secondary metabolism and induction of plant defense responses (2011), Mol. Plant Microbe Interact., 24, 1459-1471.
Organisms: Trichoderma virens
Cofactors: 4'-phosphopantetheine
Function: malfunction (The ppt1 deletion mutants are auxotrophic for lysine, produce nonpigmented conidia, and are unable to synthesize nonribosomal peptides. Although spore germination is severely compromised under both low and high iron availability, mycelial growth occurs faster than the wild type, and the mutants are able to efficiently colonize plant roots. The ppt1 deletion mutants are unable of inhibiting growth of phytopathogenic fungi in vitro and are defective in induction of salicylic acid-dependent defense responses in Arabidopsis thaliana); physiological function (isoform PPT1 in plays an important role antibiosis and induction of salicylic acid and camalexin-dependent plant defense responses)
Localisation: mitochondrion
Names used: 4-phosphopantetheinyl transferase; PPT1; PPTase

Leng, Y.; Zhong, S. Sfp-type 4'-phosphopantetheinyl transferase is required for lysine synthesis, tolerance to oxidative stress and virulence in the plant pathogenic fungus Cochliobolus sativus (2012), Mol. Plant Pathol., 13, 375-387.
Organisms: Bipolaris sorokiniana
Protein: PPT1 (G8DNT2) (isolate ND90Pr (ATCC 201652))
Cofactors: 4'-phosphopantetheine
Function: malfunction (deletion of PPT1 generates mutants that are auxotrophic for lysine, unable to synthesize melanin, hypersensitive to iron and oxidative stress (H2O2) and significantly reduced in virulence to barley cultivar Bowman); physiological function (Sfp-type 4-phosphopantetheinyl transferase is required for lysine synthesis, tolerance to oxidative stress and virulence of Cochliobolus sativus on barley cultivar Bowman. Isoform PPT1 is involved in conidiation, but does not affect the size, morphology and germination of conidia)
Localisation: mitochondrion
Names used: 4'-phosphopantetheinyl transferase; PPT1; PPTase

Nair, D.R.; Ghosh, R.; Manocha, A.; Mohanty, D.; Saran, S.; Gokhale, R.S. Two functionally distinctive phosphopantetheinyl transferases from amoeba Dictyostelium discoideum (2011), PLoS ONE, 6, e24262.
Organisms: Dictyostelium discoideum, Dictyostelium discoideum AX2
Protein: DDB_G0285927 (Q54MI2), DDB_G0275923 (Q552R4) (DDB_G0285927 (Q54MI2): isoform Sfp; DDB_G0275923 (Q552R4): isoform AcpS) [Dictyostelium discoideum, Dictyostelium discoideum AX2]
Substrates and products: acetyl-CoA + acyl-carrier protein -> CoA + acetyl-[acyl-carrier protein] (substrate for isoform AcpS) [Dictyostelium discoideum, Dictyostelium discoideum AX2]; acetyl-CoA + polyketide synthase 1 -> CoA + acetyl-polyketide synthase 1 (substrate for isoform Sfp) [Dictyostelium discoideum, Dictyostelium discoideum AX2]; acetyl-CoA + polyketide synthase 16 -> CoA + acetyl-polyketide synthase 16 (substrate for isoform Sfp) [Dictyostelium discoideum, Dictyostelium discoideum AX2]; acetyl-CoA + polyketide synthase 2 -> CoA + acetyl-polyketide synthase 2 (substrate for isoform Sfp) [Dictyostelium discoideum, Dictyostelium discoideum AX2]; isoform AcpS shows weak activity with mycobacterial polyketide synthase 2 [Dictyostelium discoideum, Dictyostelium discoideum AX2]; isoform Sfp exhibits weak activity with acetyl-CoA [Dictyostelium discoideum, Dictyostelium discoideum AX2]
Function: metabolism (isoform AcpS specifically modifies a stand-alone acyl carrier protein that possesses a mitochondrial import signal) [Dictyostelium discoideum]; metabolism (isoform Sfp in contrast is specific to type I multifunctional polyketide synthase/fatty acid synthase proteins and cannot modify the stand-alone acyl carrier protein) [Dictyostelium discoideum]
Localisation: mitochondrion [Dictyostelium discoideum]
Subunits: x * 20000, isoform AcpS, calculated from amino acid sequence [Dictyostelium discoideum]; x * 27000, isoform AcpS, SDS-PAGE [Dictyostelium discoideum]; x * 34000, isoform Sfp, calculated from amino acid sequence [Dictyostelium discoideum]; x * 34000, isoform Sfp, SDS-PAGE [Dictyostelium discoideum]
Molecular weight: 20000 Da (x * 20000, isoform AcpS, calculated from amino acid sequence) [Dictyostelium discoideum]; 27000 Da (x * 27000, isoform AcpS, SDS-PAGE) [Dictyostelium discoideum]; 34000 Da (x * 34000, isoform Sfp, calculated from amino acid sequence) [Dictyostelium discoideum]; 34000 Da (x * 34000, isoform Sfp, SDS-PAGE) [Dictyostelium discoideum]
Cloning: expressed in Escherichia coli BL21(DE3) cells [Dictyostelium discoideum]
Purification: Ni-NTA column chromatography [Dictyostelium discoideum]
Names used: AcpS (isoform) [Dictyostelium discoideum]; phosphopantetheinyl transferase [Dictyostelium discoideum]; PPTase [Dictyostelium discoideum]; Sfp (isoform) [Dictyostelium discoideum]

Wiemann, P.; Albermann, S.; Niehaus, E.M.; Studt, L.; von Bargen, K.W.; Brock, N.L.; Humpf, H.U.; Dickschat, J.S.; Tudzynski, B. The Sfp-type 4-phosphopantetheinyl transferase Ppt1 of Fusarium fujikuroi controls development, secondary metabolism and pathogenicity (2012), PLoS ONE, 7, e37519.
Organisms: Fusarium fujikuroi, Fusarium fujikuroi IMI58289
Cofactors: 4'-phosphopantetheine [Fusarium fujikuroi]
Metals and ions: Mg2+ (dependent on) [Fusarium fujikuroi]
Function: malfunction (deletion of the ppt1 gene results in loss of polyketide synthase- and polyketide synthase/non-ribosomal peptide synthase-derived products and in transcriptional down-regulation of distinct secondary metabolite cluster genes) [Fusarium fujikuroi]; metabolism (isoform Ppt1 is essentially involved in lysine biosynthesis and production of bikaverins, fusarubins and fusarins, but not moniliformin) [Fusarium fujikuroi]; physiological function (isoform Ppt1 is involved in conidiation and sexual mating recognition. Isoform Ppt1 contributes to a functional iron uptake system that is controlled by the GATA-type transcription factor Sre1. Isoform Ppt1 is a pathogenicity factor in hydroponic rice cultures) [Fusarium fujikuroi]
Localisation: mitochondrion [Fusarium fujikuroi]
Cloning: expressed in Escherichia coli BL21(DE3) cells [Fusarium fujikuroi]
Names used: 4-phosphopantetheinyl transferase [Fusarium fujikuroi]; PPT1 [Fusarium fujikuroi]; PPTase [Fusarium fujikuroi]

Leblanc, C.; Prudhomme, T.; Tabouret, G.; Ray, A.; Burbaud, S.; Cabantous, S.; Mourey, L.; Guilhot, C.; Chalut, C. 4-Phosphopantetheinyl transferase PptT, a new drug target required for Mycobacterium tuberculosis growth and persistence in vivo (2012), PLoS Pathog., 8, e1003097.
Organisms: Mycobacterium tuberculosis, Mycobacterium tuberculosis BCG
Natural substrates and products: CoA-[4'-phosphopantetheine] + apo-[acyl-carrier protein] -> adenosine 3',5'-bisphosphate + holo-[acyl-carrier protein] [Mycobacterium tuberculosis, Mycobacterium tuberculosis BCG]
Cofactors: 4'-phosphopantetheine [Mycobacterium tuberculosis]
Metals and ions: Mg2+ (required) [Mycobacterium tuberculosis]
Function: metabolism (isoform PptT plays a role in the biosynthesis pathways for mycolic acids, polyketide-derived lipids and siderophores) [Mycobacterium tuberculosis]; physiological function (the enzyme is required for Mycobacterium tuberculosis growth and persistence in vivo. The enzyme is involved in post-translational modification of various type-I polyketide synthases required for the formation of both mycolic acids and lipid virulence factors in mycobacteria. The enzyme is required for the replication and survival of the tubercle bacillus during the acute and chronic phases of infection in mice) [Mycobacterium tuberculosis]
Localisation: mitochondrion [Mycobacterium tuberculosis]
pH range: 7-8 [Mycobacterium tuberculosis]
Temperature optimum: 30 °C [Mycobacterium tuberculosis]
Cloning: expressed in Escherichia coli BL21(DE3)DELTAentD cells [Mycobacterium tuberculosis]
Purification: amylose affinity column chromatography [Mycobacterium tuberculosis]
Application: medicine (isoform PptT is a target for anti-tuberculosis drugs) [Mycobacterium tuberculosis]
Names used: 4-phosphopantetheinyl transferase [Mycobacterium tuberculosis]; PPTase [Mycobacterium tuberculosis]; PptT (isoform) [Mycobacterium tuberculosis]

Vickery, C.R.; Kosa, N.M.; Casavant, E.P.; Duan, S.; Noel, J.P.; Burkart, M.D. Structure, biochemistry, and inhibition of essential 4'-phosphopantetheinyl transferases from two species of Mycobacteria (2014), ACS Chem. Biol., 9, 1939-1944.
Organisms: Mycobacterium tuberculosis, Mycobacterium tuberculosis H37Rv, Mycobacterium ulcerans
Protein: acpS (P9WQD3) [Mycobacterium tuberculosis, Mycobacterium tuberculosis H37Rv]; acpS (A0PU93) (strain Agy99) [Mycobacterium ulcerans]
Natural substrates and products: CoA-[4'-phosphopantetheine] + apo-[acyl-carrier protein] -> adenosine 3',5'-bisphosphate + holo-[acyl-carrier protein] [Mycobacterium tuberculosis, Mycobacterium ulcerans, Mycobacterium tuberculosis H37Rv]
Metals and ions: Mg2+ (required) [Mycobacterium tuberculosis, Mycobacterium ulcerans]
Inhibitors (-): 2'-deoxy-adenosine-3',5'-bisphosphate [Mycobacterium tuberculosis]; 6-nitroso-benzopyrone [Mycobacterium tuberculosis]; adenosine-3',5'-bisphosphate [Mycobacterium tuberculosis]; Bay 11-7085 [Mycobacterium tuberculosis]; Calmidazolium [Mycobacterium tuberculosis]; CoA [Mycobacterium tuberculosis]; guanidinyl-naltrindole [Mycobacterium tuberculosis]; no or poor inhibition by Bay 11-7085, benserazide, (-)-ephedrine hemisulfate, and mitoxantrone [Mycobacterium tuberculosis]; PD 404182 [Mycobacterium tuberculosis]; sanguinarine [Mycobacterium tuberculosis]; SCH-202676 [Mycobacterium tuberculosis]
IC50: 0.0005 mM for SCH-202676 (with substrate MAS, recombinant enzyme, pH and temperature not specified in the publication) [Mycobacterium tuberculosis]; 0.00078 mM for adenosine-3',5'-bisphosphate (with substrate VibB, recombinant enzyme, pH and temperature not specified in the publication) [Mycobacterium tuberculosis]; 0.0008 mM for SCH-202676 (with substrate VibB, recombinant enzyme, pH and temperature not specified in the publication) [Mycobacterium tuberculosis]; 0.0011 mM for CoA (with substrate MAS, recombinant enzyme, pH and temperature not specified in the publication) [Mycobacterium tuberculosis]; 0.0016 mM for adenosine-3',5'-bisphosphate (with substrate MAS, recombinant enzyme, pH and temperature not specified in the publication) [Mycobacterium tuberculosis]; 0.002 mM for Calmidazolium (with substrate VibB, recombinant enzyme, pH and temperature not specified in the publication) [Mycobacterium tuberculosis]; 0.0047 mM for CoA (with substrate VibB, recombinant enzyme, pH and temperature not specified in the publication) [Mycobacterium tuberculosis]; 0.0049 mM for Calmidazolium (with substrate MAS, recombinant enzyme, pH and temperature not specified in the publication) [Mycobacterium tuberculosis]; 0.0049 mM for sanguinarine (with substrate MAS, recombinant enzyme, pH and temperature not specified in the publication) [Mycobacterium tuberculosis]; 0.0071 mM for PD 404182 (with substrate VibB, recombinant enzyme, pH and temperature not specified in the publication) [Mycobacterium tuberculosis]; 0.0074 mM for 2'-deoxy-adenosine-3',5'-bisphosphate (with substrate MAS, recombinant enzyme, pH and temperature not specified in the publication) [Mycobacterium tuberculosis]; 0.0085 mM for 2'-deoxy-adenosine-3',5'-bisphosphate (with substrate VibB, recombinant enzyme, pH and temperature not specified in the publication) [Mycobacterium tuberculosis]; 0.012 mM for guanidinyl-naltrindole (with substrate MAS, recombinant enzyme, pH and temperature not specified in the publication) [Mycobacterium tuberculosis]; 0.017 mM for 6-nitroso-benzopyrone (with substrate VibB, recombinant enzyme, pH and temperature not specified in the publication) [Mycobacterium tuberculosis]; 0.019 mM for PD 404182 (with substrate MAS, recombinant enzyme, pH and temperature not specified in the publication) [Mycobacterium tuberculosis]; 0.019 mM for guanidinyl-naltrindole (with substrate VibB, recombinant enzyme, pH and temperature not specified in the publication) [Mycobacterium tuberculosis]; 0.022 mM for sanguinarine (with substrate VibB, recombinant enzyme, pH and temperature not specified in the publication) [Mycobacterium tuberculosis]; 0.024 mM for 6-nitroso-benzopyrone (with substrate MAS, recombinant enzyme, pH and temperature not specified in the publication) [Mycobacterium tuberculosis]; 0.03 mM for Bay 11-7085 (with substrate MAS, recombinant enzyme, pH and temperature not specified in the publication) [Mycobacterium tuberculosis]
Function: analysis and comparisons of cofactor binding and active site composition, CoA binding pocket, catalytic mechanism of PptT, overview. While important for CoA binding, Arg48 and Arg56 likely play very small roles in catalysis [Mycobacterium tuberculosis]; analysis and comparisons of cofactor binding and active site composition, CoA binding pocket, overview [Mycobacterium ulcerans]; physiological function (4'-phosphopantetheinyl transferase post-translationally modifies carrier proteins with a phosphopantetheine moiety, an essential reaction. In Mycobacteria, the Sfp-type PPTase activates pathways necessary for the biosynthesis of cell wall components and small molecule virulence factors) [Mycobacterium tuberculosis, Mycobacterium ulcerans]
Variants: D114N (site-directed mutagenesis, the mutation eliminates the negative charge of one of the putative Mg2+ ligands, also abolishes phosphopantetheinylation activity of PptT, inactive mutant) [Mycobacterium tuberculosis]; E109D (site-directed mutagenesis, inactive mutant, no measurable catalytic activity) [Mycobacterium tuberculosis]; E116Q (site-directed mutagenesis, the mutant shows 500fold reduced activity compared to the wild-type enzyme) [Mycobacterium tuberculosis]; E157Q (site-directed mutagenesis, removal of the negative charge associated with the putative Mg2+ ligand/general base abolishes phosphopantetheinylation activity, inactive mutant) [Mycobacterium tuberculosis]; R48A (site-directed mutagenesis, the mutation disrupts 3'-phosphate binding, the activity is reduced by 20fold compared to the wild-type enzyme) [Mycobacterium tuberculosis]; R56A (site-directed mutagenesis, the mutation disrupts 3'-phosphate binding, the activity is reduced by 100fold compared to the wild-type enzyme) [Mycobacterium tuberculosis]
Subunits: enzyme MuPPT possesses a pseudodimeric fold characteristic of Sfp-type PPTases, three-dimensional structure comparisons, modeling, overview [Mycobacterium ulcerans]; enzyme PptT possesses a pseudodimeric fold characteristic of Sfp-type PPTases, three-dimensional structure comparisons, modeling, overview [Mycobacterium tuberculosis]
Crystal structure: purified recombinant MBP-fusion enzyme, X-ray diffraction structure determination and analysis at 1.59 A resolution [Mycobacterium tuberculosis]; purified recombinant MBP-fusion enzyme, X-ray diffraction structure determination and analysis at 1.65 A resolution [Mycobacterium ulcerans]
Cloning: recombinant expression of enzyme PptT as maltose-binding-protein fusion protein [Mycobacterium tuberculosis, Mycobacterium ulcerans]
Purification: recombinant MBP-fusion enzyme [Mycobacterium tuberculosis, Mycobacterium ulcerans]
Names used: 4'-phosphopantetheinyl transferase [Mycobacterium tuberculosis, Mycobacterium ulcerans]; MuPPT [Mycobacterium ulcerans]; PPTase [Mycobacterium tuberculosis, Mycobacterium ulcerans]; PptT [Mycobacterium tuberculosis]; Sfp-type PPTase [Mycobacterium tuberculosis, Mycobacterium ulcerans]

Wang, Y.Y.; Luo, H.D.; Zhang, X.S.; Lin, T.; Jiang, H.; Li, Y.Q. The substrate promiscuity of a phosphopantetheinyl transferase SchPPT for coenzyme A derivatives and acyl carrier proteins (2016), Arch. Microbiol., 198, 193-197.
Organisms: Streptomyces chattanoogensis, Streptomyces chattanoogensis L10
Protein: acpS (H9N839) [Streptomyces chattanoogensis, Streptomyces chattanoogensis L10]
Natural substrates and products: CoA-[4'-phosphopantetheine] + apo-[acyl-carrier protein] -> adenosine 3',5'-bisphosphate + holo-[acyl-carrier protein] (PPTases transfer 4'-phosphopantetheine from coenzyme A (CoA) to highly conserved serine residues in PCPs/ACPs, converting PCPs/ACPs from inactive apo-forms into active holo-forms) [Streptomyces chattanoogensis, Streptomyces chattanoogensis L10]
Substrates and products: CoA-[4'-phosphopantetheine] + apo-[acyl-carrier protein] -> adenosine 3',5'-bisphosphate + holo-[acyl-carrier protein] (usage of ACP substrate kbB-ACP4, an ACP in FK506 biosynthetic PKS/NRPS hybrid from Streptomyces tsukubaensis) [Streptomyces chattanoogensis, Streptomyces chattanoogensis L10]; substrate promiscuity of the phosphopantetheinyl transferase SchPPT for coenzyme A derivatives and acyl carrier proteins, SchPPT has a broad substrate specificity for ACPs [Streptomyces chattanoogensis, Streptomyces chattanoogensis L10]
Metals and ions: Mg2+ (required) [Streptomyces chattanoogensis]
Function: evolution (SchPPT is a group II PPTase) [Streptomyces chattanoogensis]; physiological function (phosphopantetheinyl transferases play an essential role in the biosyntheses of fatty acids, polyketides, and nonribosomal peptides) [Streptomyces chattanoogensis]
pH optimum: 8 (assay at) [Streptomyces chattanoogensis]
Temperature optimum: 25 °C (assay at) [Streptomyces chattanoogensis]
Cloning: gene acpS, recombinant expression of N-terminaly His6-tagged enzyme in Escherichia coli BL21(DE3) from plasmid pHJ0024 [Streptomyces chattanoogensis]
Purification: recombinant N-terminaly His6-tagged enzyme from Escherichia coli BL21(DE3) by nickel affinity chromatography [Streptomyces chattanoogensis]
Application: molecular biology (SchPPT is a promiscuous PPTase and may be used on polyketide production in heterologous bacterial host and labeling of acyl-carrier proteins, ACPs) [Streptomyces chattanoogensis]
Names used: AcpS [Streptomyces chattanoogensis]; group II PPTase [Streptomyces chattanoogensis]; holo-ACP synthase (UniProt) [Streptomyces chattanoogensis]; holo-[acyl-carrier-protein] synthase (UniProt) [Streptomyces chattanoogensis]; phosphopantetheinyl transferase [Streptomyces chattanoogensis]; PPTase [Streptomyces chattanoogensis]; SchPPT [Streptomyces chattanoogensis]

Kumar, A.; Arya, R.; Makwana, P.K.; Dangi, R.S.; Yadav, U.; Surolia, A.; Kundu, S.; Sundd, M. The structure of the holo-acyl carrier protein of Leishmania major displays a remarkably different phosphopantetheinyl transferase binding interface (2015), Biochemistry, 54, 5632-5645.
Organisms: Bacillus subtilis, Bacillus subtilis 168, Leishmania major
Protein: sfp (P39135) [Bacillus subtilis, Bacillus subtilis 168]; LMJF_20_0830 (Q4QCW3) [Leishmania major]
Natural substrates and products: CoA-[4'-phosphopantetheine] + apo-[acyl-carrier protein] -> adenosine 3',5'-bisphosphate + holo-[acyl-carrier protein] [Bacillus subtilis, Leishmania major, Bacillus subtilis 168]
Substrates and products: CoA-[4'-phosphopantetheine] + apo-[acyl-carrier protein] -> adenosine 3',5'-bisphosphate + holo-[acyl-carrier protein] (assay with ACP substrates from Leishmania major (LmACP), Escherichia coli, Plasmodium falciparum, Mycobacterium tuberculosis, and Homo sapiens. The structure of the holo-acyl carrier protein of Leishmania major is similar to other type II ACPs, comprising a four-helix bundle, enclosing a hydrophobic core, but it displays a remarkably different phosphopantetheinyl transferase binding interface. Two- and three-dimensional NMR structure analysis) [Leishmania major]; CoA-[4'-phosphopantetheine] + apo-[acyl-carrier protein] -> ? (assay with wild-type and mutant ACP substrates from Leishmania major (LmACP), mutants N35D, F44M, and F44A, the double mutants N35D/F44M and N35D/Q48E, triple mutant N35D/F44M/Q48E of LmACP, and with Escherichia coli ACP, the M44F mutant of Escherichia coli ACP, Plasmmodium falciparum ACP, and Mycobacterium tuberculosis ACP. No activity with LmACP F44A mutant) [Bacillus subtilis, Bacillus subtilis 168]; recombinant expression of ACP substrates from Leishmania major (LmACP), Escherichia coli, Plasmodium falciparum, Mycobacterium tuberculosis, and Homo sapiens in Escherichia coli and purification by ion exchange chromatography. LmACP does not interact with the bacterial group I, 4'-phosphopantetheinyl transferase. Residues Asn 35 and Phe 44, present in LmACP modulate its interaction with AcpS [Leishmania major]
Metals and ions: Mg2+ (required) [Bacillus subtilis, Leishmania major]
Inhibitors (-): EDTA (complete inhibition at 50 mM) [Bacillus subtilis, Leishmania major]
KM: quantitative kinetic measurements, steady-state kinetics [Bacillus subtilis]; 0.0038 mM for apo-[acyl-carrier protein] (pH 8.0, 37°C, recombinant His-tagged enzyme, mutant F44M ACP substrate from Leishmania major) [Bacillus subtilis]; 0.0048 mM for apo-[acyl-carrier protein] (pH 8.0, 37°C, recombinant His-tagged enzyme, mutant N35D/Q48E ACP substrate from Leishmania major) [Bacillus subtilis]; 0.00524 mM for apo-[acyl-carrier protein] (pH 8.0, 37°C, recombinant His-tagged enzyme, mutant N35D/F44M ACP substrate from Leishmania major) [Bacillus subtilis]; 0.0055 mM for apo-[acyl-carrier protein] (pH 8.0, 37°C, recombinant His-tagged enzyme, mutant N35D/F44M/Q48E ACP substrate from Leishmania major) [Bacillus subtilis]; 0.0063 mM for apo-[acyl-carrier protein] (pH 8.0, 37°C, recombinant His-tagged enzyme, wild-type ACP substrate from Leishmania major) [Bacillus subtilis]; 0.0269 mM for apo-[acyl-carrier protein] (pH 8.0, 37°C, recombinant His-tagged enzyme, mutant N35D ACP substrate from Leishmania major) [Bacillus subtilis]; 0.101 mM for apo-[acyl-carrier protein] (pH 8.0, 37°C, recombinant His-tagged enzyme, ACP substrate from Mycobacterium tuberculosis) [Bacillus subtilis]; 0.12 mM for apo-[acyl-carrier protein] (pH 8.0, 37°C, recombinant His-tagged enzyme, Escherichia coli ACP substrate) [Bacillus subtilis]; 0.13 mM for apo-[acyl-carrier protein] (pH 8.0, 37°C, recombinant His-tagged enzyme, Escherichia coli mutant M44F ACP substrate) [Bacillus subtilis]; 0.215 mM for apo-[acyl-carrier protein] (pH 8.0, 37°C, recombinant His-tagged enzyme, ACP substrate from Plasmodium falciparum) [Bacillus subtilis]
kcat: 0.00017 s-1 for apo-[acyl-carrier protein] (pH 8.0, 37°C, recombinant His-tagged enzyme, mutant F44M ACP substrate from Leishmania major) [Bacillus subtilis]; 0.00083 s-1 for apo-[acyl-carrier protein] (pH 8.0, 37°C, recombinant His-tagged enzyme, wild-type ACP substrate from Leishmania major) [Bacillus subtilis]; 0.001 s-1 for apo-[acyl-carrier protein] (pH 8.0, 37°C, recombinant His-tagged enzyme, mutant N35D/F44M/Q48E ACP substrate from Leishmania major) [Bacillus subtilis]; 0.0012 s-1 for apo-[acyl-carrier protein] (pH 8.0, 37°C, recombinant His-tagged enzyme, mutant N35D/F44M ACP substrate from Leishmania major) [Bacillus subtilis]; 0.0017 s-1 for apo-[acyl-carrier protein] (pH 8.0, 37°C, recombinant His-tagged enzyme, mutant N35D/Q48E ACP substrate from Leishmania major) [Bacillus subtilis]; 0.0038 s-1 for apo-[acyl-carrier protein] (pH 8.0, 37°C, recombinant His-tagged enzyme, mutant N35D ACP substrate from Leishmania major) [Bacillus subtilis]; 0.0082 s-1 for apo-[acyl-carrier protein] (pH 8.0, 37°C, recombinant His-tagged enzyme, Escherichia coli mutant M44F ACP substrate) [Bacillus subtilis]; 0.0103 s-1 for apo-[acyl-carrier protein] (pH 8.0, 37°C, recombinant His-tagged enzyme, ACP substrate from Mycobacterium tuberculosis) [Bacillus subtilis]; 0.014 s-1 for apo-[acyl-carrier protein] (pH 8.0, 37°C, recombinant His-tagged enzyme, Escherichia coli ACP substrate) [Bacillus subtilis]; 0.0192 s-1 for apo-[acyl-carrier protein] (pH 8.0, 37°C, recombinant His-tagged enzyme, ACP substrate from Plasmodium falciparum) [Bacillus subtilis]
pH optimum: 8 (assay at) [Bacillus subtilis, Leishmania major]
Temperature optimum: 37 °C (assay at) [Bacillus subtilis, Leishmania major]
Cloning: gene BSU03570, recombinant expression of His-tagged enzyme from Bacillus subtilis in Escherichia coli [Bacillus subtilis]; gene LMJF_20_0830, recombinant expression of His-tagged enzyme from Leishmania major in Escherichia coli [Leishmania major]
Purification: recombinant His-tagged enzyme from Bacillus subtilis from Escherichia coli [Bacillus subtilis]; recombinant His-tagged enzyme from Escherichia coli by nickel affinity chromatography [Leishmania major]
Names used: 4'-phosphopantetheinyl transferase [Bacillus subtilis, Leishmania major]; BcPPT [Bacillus subtilis]; BSU03570 [Bacillus subtilis]; LMJF_20_0830 [Leishmania major]; LmPPT [Leishmania major]; phosphopantetheinyl transferase [Bacillus subtilis, Leishmania major]; Sfp [Bacillus subtilis]; sfp lpa-8 [Bacillus subtilis]